# Targets of ACE2

Organism: Saccharomyces cerevisiae S288C
Source: Saccharomyces Genome Database

Targets (76):
- YBR090C, uncharacterized protein: microarray RNA expression level
- YBR116C: microarray RNA expression level
- MRPL36 (YBR122C), mitochondrial 54S ribosomal protein bL31m MRPL36: microarray RNA expression level
- SPP381 (YBR152W), U4/U6-U5 snRNP complex subunit SPP381: microarray RNA expression level
- ICS2 (YBR157C), Ics2p: chromatin immunoprecipitation-chip
- AMN1 (YBR158W), Amn1p: chromatin immunoprecipitation-chip; microarray RNA expression level
- IFA38 (YBR159W), ketoreductase: chromatin immunoprecipitation-chip
- PCL2 (YDL127W), cyclin PCL2: chromatin immunoprecipitation-chip
- CPR1 (YDR155C), peptidylprolyl isomerase CPR1: chromatin immunoprecipitation-chip
- RPA14 (YDR156W), DNA-directed RNA polymerase I subunit RPA14: chromatin immunoprecipitation-chip
- PFU1 (YDR306C), Pfu1p: microarray RNA expression level
- YDR433W: microarray RNA expression level
- AGE1 (YDR524C), GTPase-activating protein AGE1: chromatin immunoprecipitation-chip
- YDR524C-B, uncharacterized protein: chromatin immunoprecipitation-chip
- YDR524W-C, uncharacterized protein: chromatin immunoprecipitation-chip
- SNA2 (YDR525W-A), Sna2p: chromatin immunoprecipitation-chip
- RBA50 (YDR527W), Rba50p: chromatin immunoprecipitation-chip
- DSE1 (YER124C), Dse1p: chromatin immunoprecipitation-chip
- RSP5 (YER125W), NEDD4 family E3 ubiquitin-protein ligase: chromatin immunoprecipitation-chip
- BMH1 (YER177W), 14-3-3 family protein BMH1: chromatin immunoprecipitation-chip
- GSY1 (YFR015C), glycogen (starch) synthase GSY1: microarray RNA expression level
- ULI1 (YFR026C), Uli1p: microarray RNA expression level
- PMC1 (YGL006W), calcium-transporting ATPase PMC1: chromatin immunoprecipitation-chip
- YGL006W-A, uncharacterized protein: chromatin immunoprecipitation-chip
- YGL007C-A, uncharacterized protein: chromatin immunoprecipitation-chip
- PMA1 (YGL008C), H(+)-exporting P2-type ATPase PMA1: chromatin immunoprecipitation-chip
- SCW11 (YGL028C), putative glucan endo-1,3-beta-D-glucosidase: chromatin immunoprecipitation-chip; microarray RNA expression level
- MF(ALPHA)2 (YGL089C), Mf(Alpha)2p: microarray RNA expression level
- ITC1 (YGL133W), Itc1p: chromatin immunoprecipitation-chip
- SHE10 (YGL228W), She10p: chromatin immunoprecipitation-chip
- SAP4 (YGL229C), Sap4p: chromatin immunoprecipitation-chip
- BUD9 (YGR041W), Bud9p: chromatin immunoprecipitation-chip
- MCO32 (YGR053C), Mco32p: microarray RNA expression level
- LST7 (YGR057C), Lst7p: microarray RNA expression level
- UPA1 (YGR283C), putative methyltransferase: chromatin immunoprecipitation-chip
- WSC4 (YHL028W), Wsc4p: chromatin immunoprecipitation-chip
- OCA5 (YHL029C), Oca5p: chromatin immunoprecipitation-chip
- DSE2 (YHR143W), Dse2p: microarray RNA expression level
- SHQ1 (YIL104C), Hsp90 cochaperone SHQ1: microarray RNA expression level
- HSP150 (YJL159W), heat shock protein HSP150: chromatin immunoprecipitation-chip
- PIR5 (YJL160C), beta-1,3-glucan linked protein: chromatin immunoprecipitation-chip
- VPS55 (YJR044C), Vps55p: chromatin immunoprecipitation-chip
- RPS4A (YJR145C), 40S ribosomal protein eS4 RPS4A: chromatin immunoprecipitation-chip
- HMS2 (YJR147W), Hms2p: chromatin immunoprecipitation-chip; microarray RNA expression level
- AIM26 (YKL037W), Aim26p: microarray RNA expression level
- CWP1 (YKL096W), Cwp1p: microarray RNA expression level
- MCR1 (YKL150W), cytochrome-b5 reductase: chromatin immunoprecipitation-chip
- NNR2 (YKL151C), NADHX dehydratase: chromatin immunoprecipitation-chip
- STE3 (YKL178C), Ste3p: microarray RNA expression level
- PTR2 (YKR093W), Ptr2p: microarray RNA expression level
- NFG1 (YLR042C), Nfg1p: microarray RNA expression level
- FRE1 (YLR214W), ferric/cupric-chelate reductase: microarray RNA expression level
- CTS1 (YLR286C), chitinase: chromatin immunoprecipitation-chip; microarray RNA expression level
- BSC3 (YLR465C), Dubious open reading frame; unlikely to encode a functional protein, based on available experimental and comparative sequence data; not conserved in closely related Saccharomyces species; 100% of YLR465C overlaps the uncharacterized ORF YLR464W and 86% of YLR465C overlaps the verified gene YRF1-4: microarray RNA expression level
- TSL1 (YML100W), trehalose 6-phosphate synthase/phosphatase complex subunit: chromatin immunoprecipitation-chip
- YML100W-A, uncharacterized protein: chromatin immunoprecipitation-chip
- CUE4 (YML101C), Cue4p: chromatin immunoprecipitation-chip
- YML108W, uncharacterized protein: microarray RNA expression level
- SUN4 (YNL066W), putative glucosidase SUN4: microarray RNA expression level
- NIS1 (YNL078W), Nis1p: chromatin immunoprecipitation-chip
- TPM1 (YNL079C), tropomyosin TPM1: chromatin immunoprecipitation-chip
- ZWF1 (YNL241C), glucose-6-phosphate dehydrogenase: chromatin immunoprecipitation-chip
- ATG2 (YNL242W), Atg2p: microarray RNA expression level
- EGT2 (YNL327W), Egt2p: chromatin immunoprecipitation-chip
- MDJ2 (YNL328C), Mdj2p: chromatin immunoprecipitation-chip
- RCF2 (YNR018W), Rcf2p: chromatin immunoprecipitation-chip
- DSE4 (YNR067C), endo-1,3(4)-beta-glucanase: microarray RNA expression level
- PHM7 (YOL084W), Phm7p: microarray RNA expression level
- NDJ1 (YOL104C), Ndj1p: microarray RNA expression level
- ENB1 (YOL158C), Enb1p: microarray RNA expression level
- AKR2 (YOR034C), putative palmitoyltransferase AKR2: microarray RNA expression level
- RUP1 (YOR138C), Rup1p: chromatin immunoprecipitation-chip
- SFL1 (YOR140W), Sfl1p: chromatin immunoprecipitation-chip
- YOR263C: microarray RNA expression level
- DSE3 (YOR264W), Dse3p: microarray RNA expression level
- FIT2 (YOR382W), Fit2p: microarray RNA expression level

Regulator gene: YLR131C, DNA-binding transcription factor ACE2
